# Arylamine N-acetyltransferase 2 (gene NAT2, UniProt A4Z6Y3, HMDBP09135, locus 8p22)

Organism: Homo sapiens
Type: enzyme
General function: Involved in acetyltransferase activity
Domains: Acetyltransf_2 (PF00797)

## Reactions
Acetyl-CoA+an arylamine = Coenzyme A+an N-acetylarylamine (experimental data)
Paraxanthine = 5-Acetylamino-6-formylamino-3-methyluracil (experimental data; R07940)
reaction R08036 (experimental data)
reaction R08248 (experimental data)
reaction R08250 (experimental data)

## Associated metabolites
Aniline; 3-Aminosalicylic acid

## Gene Ontology
Function: catalytic activity; transferase activity; transferase activity, transferring acyl groups; transferase activity, transferring acyl groups other than amino-acyl groups; acyltransferase activity; acetyltransferase activity
Process: metabolic process